EC 3.1.1.20: tannase (BRENDA) (part 1 of 13)
Reaction: digallate + H2O = 2 gallate
Class: Hydrolases > Acting on ester bonds > Carboxylic-ester hydrolases
Synonyms: tannin acyl-hydrolase, yeast tannase, tannin acyl hydrolase, tannase I, tannase II, TAH, tannin-acyl-hydrolase, fungal tannase, gallotannin-degrading esterase, depsidase, plant tannase, tannin acylhydrolase, TanLpl, tannase, TanA, ATAN1, Tan410, TAH I, TAH II, GALLO_1609, TanSg1, tan7, An04g04430, tanBLP, AotanB, TanB, LP-tan, tan A, AoTanA
MetaCyc pathways: cellulose degradation II (fungi); chlorogenic acid degradation; methylsalicylate degradation; superpathway of methylsalicylate metabolism
BRENDA pathways: cellulose degradation
KEGG pathways: Starch and sucrose metabolism

Protein:
- Bacillus pumilus, Candida sp. (in: Saccharomycetales), Aspergillus awamori, Aspergillus flavus, Aspergillus niger, Aspergillus oryzae, Aspergillus sojae, Aspergillus usamii, Aspergillus ustus, Penicillium chrysogenum, Penicillium expansum, Penicillium javanicum, Penicillium oxalicum, Talaromyces variabilis, Lactiplantibacillus plantarum, Aspergillus fischeri, Aspergillus japonicus, Bos taurus, Cryphonectria parasitica, Fusarium solani, Phaseolus vulgaris, Rhizopus arrhizus, Trichoderma viride, Bacillus licheniformis, Bacillus licheniformis KBR 6, Aspergillus niger MTCC 2425, Paecilomyces variotii, Aspergillus fumigatus, Aspergillus versicolor, Penicillium charlesii, Penicillium restrictum, Aspergillus niger HA37, Aspergillus aculeatus, Aspergillus aculeatus DBF9, Talaromyces variabilis IARI 2031, Lactiplantibacillus plantarum CECT 748 / ATCC 14917 / DSM 20174, Aspergillus niger Aa-20, Aspergillus sp., Penicillium sp., Aspergillus foetidus, Aspergillus ficuum, Aspergillus foetidus GMRB 013 MTCC 3557, Rhizopus arrhizus RO IIT RB-13, Rhizopus sp., Rhizopus sp. C3-I, Citrobacter freundii, Aspergillus tamarii, Aspergillus foetidus MTCC 6322, Staphylococcus lugdunensis, Hyalopus sp., Hyalopus sp. DSF3, Aspergillus niger GH1, Bacillus licheniformis KBR6, Fusarium subglutinans, Aspergillus awamori BTMFW032, Aspergillus heteromorphus, Aspergillus heteromorphus MTCC 8818, Lysinibacillus sphaericus, Trametes elegans, Penicillium sp. EZ-ZH190, Penicillium sp. EZ-ZH290, Penicillium sp. EZ-ZH390, Lactiplantibacillus plantarum ATCC 14917T, Streptococcus gallolyticus, Streptococcus gallolyticus UCN34, Penicillium chrysogenum NCIM 923, Lactiplantibacillus plantarum CIR1, Bacillus cereus, Bacillus subtilis, Enterobacter cloacae, Enterobacter sp., Escherichia coli, Klebsiella pneumoniae, Rhodococcus sp., Selenomonas ruminantium, Serratia ficaria, Aspergillus nidulans, Lactiplantibacillus paraplantarum, Lactiplantibacillus paraplantarum NSO120, Lactiplantibacillus pentosus, Lactiplantibacillus pentosus 21A-3, Aspergillus oryzae RIB 40, uncultured bacterium, Aspergillus aculeatus DBF 9, Aspergillus niger ATTC 16620, Aspergillus niger ITCC 6514.07, Aspergillus niger van Tieghem, Aspergillus ochraceus, Aspergillus phoenicis, Bacillus cereus KBR9, Blastobotrys adeninivorans, Hypocreales sp., Hypocreales sp. P9, Lactiplantibacillus plantarum ATCC 1491 T, Aspergillus niger T3-5-1, Aspergillus ficuum Gim 3.6, Aspergillus fumigatus CAS-21, Klebsiella pneumoniae subsp. pneumoniae, Klebsiella pneumoniae subsp. pneumoniae TAH10, Aspergillus tubingensis, Aspergillus tubingensis CICC 2651, Fomes fomentarius, Porodaedalea pini, Trametes pubescens, Kluyveromyces marxianus, Kluyveromyces marxianus NRRL Y-8281, Perenniporia fraxinea, Bacillus pumilus CCTCC M2015018, Bacillus pumilus W3, Clostridium butyricum [Deschamps 1983, Aoki 1976b, Yamada 1968a, Adachi 1968, Abdel-Naby 1999, Beverini 1990, Hatamoto 1996, Saxena 2004, Yu 2003, Ayed 2002, Aguilar 2001, Mondal 2000, Bhardwaj 2003, Kar 2003, Mahendran 2006, Yu 2004, Batra 2005a, Batra 2005b, Aissam 2005, Banerjee 2007a, Sharma 2007, Battestin 2007a, Battestin 2007c, Rodriguez 2008, Li 2006]
- further papers [Mukherjee 2007, Lu 2007, Mukherjee 2006, Ramirez 2008, Sharma 2008, Murugan 2008, Costa 2008, Naidu 2008a, Battestin 2008, Lu 2008, Lu 2009, Rodrigues 2008, Noguchi 2010, Curiel 2009, Mahapatra 2009, Mata-Gomez 2009, Mohapatra 2009, Hamdy 2008, Beena 2011, Ramos 2011, Renovato 2011, Chhokar 2010b, Abdel-Nabey 2011, Flores-Maltos 2011, Fernandez-Lorente 2011]
- further papers [Curiel 2010, Raghuwanshi 2011, Ordonez 2011, Zakipour-Molkabadi 2013, Jimenez 2014a, Jimenez 2014b, Gayen 2013, Aguilar-Zarate 2014, Jana 2014, Goncalves 2013, Ueda 2014, Mizuno 2014, Baik 2014, Yao 2014a, Yao 2014b, Zhang 2014, Ma 2015, Cavalcanti 2018, Kumar 2016, Wu 2016, Prendecka 2016, Mahmoud 2018, Kim 2019, Liang 2020, Ristinmaa 2022]
- 16S RNA GenBank ID KP715242, isolated from rhizospheric soil of Acacia species; Klebsiella pneumoniae subsp. pneumoniae, Klebsiella pneumoniae subsp. pneumoniae TAH10 [Kumar 2015]
- 2 isozymes; Aspergillus oryzae [Aguilar 2001]
- Antarctic strain P9, two cold-adapted isozymes TAH I and TAH II; Hypocreales sp. [Kasieczka-Burnecka 2007]
- GMRB013 MTCC 3557; Aspergillus foetidus [Mukherjee 2004]
- IFO 5839; Aspergillus flavus [Yamada 1968b]
- IMI388810 (B); Aspergillus tamarii, Aspergillus tamarii IMI388810 (B) [Enemuor 2009]
- IRDUAM collection strain No. Aa20; Aspergillus niger [Ramirez-Coronel 2003]
- K-1; Candida sp. (in: Saccharomycetales), Candida sp. (in: Saccharomycetales) K-1 [Aoki 1976a]
- KBR 9, inducible enzyme; Bacillus cereus [Mondal 2001]
- LCF 8; Aspergillus niger, Aspergillus niger LCF 8 [Barthomeuf 1994]
- MTCC 6322; Aspergillus foetidus [Naidu 2008b]
- MTCC9299; Aspergillus awamori, Aspergillus awamori MTCC9299 [Chhokar 2010a]
- NCIM-722; Penicillium chrysogenum, Penicillium chrysogenum NCIM-722 [Rajakumar 1983]
- No. 7; Aspergillus oryzae, Aspergillus oryzae No. 7 [Iibuchi 1972, Iibuchi 1968]
- PKL 104; Aspergillus niger, Aspergillus niger PKL 104 [Lekha 1994]
- Q40; Corynebacterium sp., Corynebacterium sp. Q40 [Deschamps 1983]
- Q47; Paenibacillus polymyxa, Paenibacillus polymyxa Q47 [Deschamps 1983]
- Q52; Klebsiella pneumoniae, Klebsiella pneumoniae Q52 [Deschamps 1983]
- Qercus pedunculata; Quercus robur [Niehaus 1997]
- RO IIT RB-13, NRRL 21498; Rhizopus arrhizus [Mukherjee 2004]
- a strain isolated in Sao Paulo, Brazil; Paecilomyces variotii [Battestin 2007b]
- expression in Pichia pastoris; Aspergillus oryzae [Zhong 2004]
- i.e. Divi-Divi; Libidibia coriaria [Li 2006]
- inducible enzyme; Bacillus licheniformis, Bacillus licheniformis KBR6, Lactiplantibacillus plantarum, Aspergillus niger [Mohapatra 2007, Li 2006, Yu 2007]
- induction of enzyme by growth on peptone; Aspergillus sp., Aspergillus sp. SHL 6 [Huang 2004]
- induction of enzyme by solid-state fermentation on tamarind seed powder, wheat bran, or coffee husk; Lactobacillus sp., Lactobacillus sp. ASR-S1 [Sabu 2006]
- intra-and extracellular enzyme forms, inducible, fungus can utilize tannic acid as sole carbon and energy source; Aspergillus aculeatus, Aspergillus aculeatus DBF 9 [Banerjee 2001]
- isolated from a composite tannery effluent collected from a local tannery; Aspergillus flavus, Fusarium sp., Penicillium sp., Trichoderma sp. [Murugan 2007]
- isolated from cocoa leaves from the South of Bahia; Penicillium rolfsii, Penicillium rolfsii CCMB 714 [Andrade 2018]
- isolated from forest soil in india; Aureobasidium pullulans, Aureobasidium pullulans DBS66 [Banerjee 2007b]
- isolated from lateritic soil, inducible enzyme; Bacillus licheniformis, Bacillus licheniformis KBR 6 [Li 2006]
- isolated from leaves of Ailanthus excelsa; Streptomyces sp., Streptomyces sp. AL1L [Roy 2018]
- isolated from rumen bacteria of migratory Gaddi goats; Klebsiella pneumoniae, Klebsiella pneumoniae PLP G-17 SC, Klebsiella variicola, Klebsiella variicola PLP G-17 LC, Klebsiella variicola PLP S-18 [Sharma 2017]
- strain ATCC 16620; Aspergillus niger [Sabu 2005]
- strain MTCC 2425, and a strain isolated from a composite tannery effluent collected from a local tannery; Aspergillus niger [Murugan 2007]
- strain van Tieghem MTCC 2425; Aspergillus niger [Rana 2005]
- subsp. nakazawa; Aspergillus awamori [Yao 2014b]
- subsp. ruminantium; Selenomonas ruminantium [Skene 1995]
- synonym Aspergillus nidulans; Aspergillus nidulans [Goncalves 2011]
- synonym Blastobotrys adeninivorans; Blastobotrys adeninivorans [Boeer 2011]
- var. Nakazawa; Aspergillus awamori [Mahapatra 2005]
- A0A077YGC3; Streptomyces sviceus [Wang 2018]
- A0A0G3ZA16 (a xerophilic strain isolated from the Mexican semi-desert); Aspergillus niger, Aspergillus niger GH1 [Fuentes-Garibay 2015]
- An04g04430 (A2QIR3); Aspergillus niger, Aspergillus niger CBS 513.88, Aspergillus niger FGSC A1513, Aspergillus niger SH-2 [Liu 2018]
- AO090023000047 (Q2UII1) (tanB); Aspergillus oryzae, Aspergillus oryzae ATCC 42149, Aspergillus oryzae RIB 40 [Koseki 2018]
- AO090103000074 (P78581); Aspergillus oryzae, Aspergillus oryzae ATCC 42149, Aspergillus oryzae RIB 40 [Yu 2008, Koseki 2017]
- AO090103000074 (P78581) (from China green tea paste); Aspergillus oryzae, Aspergillus oryzae ATCC 42149, Aspergillus oryzae RIB 40 [Abdel-Naby 2016]
- B7VFD0; Blastobotrys adeninivorans, Blastobotrys adeninivorans LS3 [Boeer 2009]
- C7EDT0; Enterobacter sp., Enterobacter sp. KPJ03 [Sharma 2011]
- C7F6Y1; Aspergillus awamori, Aspergillus awamori BTMFW032 [Beena 2010]
- E7D7J5; uncultured bacterium [Yao 2011]
- FO454_01765 (Q0KKP0); Staphylococcus lugdunensis, Staphylococcus lugdunensis MTCC 3614 [Noguchi 2007, Chaitanyakumar 2016]
- tanLpl (B3Y018); Lactiplantibacillus plantarum, Lactiplantibacillus plantarum ATCC 14917T, Lactiplantibacillus plantarum SN35N [Vaquero 2004, Wu 2013, Ueda 2014, Ren 2013, Matoba 2013, Wang 2018]
- tanLpl (B3Y018) (strain ATCC 14917(T)); Lactiplantibacillus plantarum [Iwamoto 2008]

References:
[Rajakumar 1983] Rajakumar, G.S.; Nandy, S.C. Isolation, purification, and some properties of Penicillium chrysogenum tannase (1983), Appl. Environ. Microbiol., 46, 525-527.
[Deschamps 1983] Deschamps, A.M.; Otuk, G.; Lebeault, J.M. Production of tannase and degradation of chestnut tannin by bacteria (1983), J. Ferment. Technol., 61, 55-59.
[Aoki 1976a] Aoki, K.; Shinke, R.; Nishira, H. Chemical composition and molecular weight of yeast tannase (1976), Agric. Biol. Chem., 40, 297-302.
[Aoki 1976b] Aoki, K.; Shinke, R.; Nishira, H. Purification and some properties of yeast tannase (1976), Agric. Biol. Chem., 40, 79-85.
[Iibuchi 1972] Iibuchi, S.; Minoda, Y.; Yamada, K. Hydrolizing pathway, substrate specificity and inhibition of tannin acyl hydrolase of Asp. oryzae No. 7 (1972), Agric. Biol. Chem., 36, 1553-1562.
[Yamada 1968a] Yamada, H.; Adachi, O.; Watanabe, M.; Sato, N. Studies on fungal tannase. Part I. Formation, purification and catalytic properties of tannase of Aspergillus flavus (1968), Agric. Biol. Chem., 32, 1070-1078.
[Adachi 1968] Adachi, O.; Watanabe, M.; Yamada, H. Studies on fungal tannase. Part II. Physicochemical properties of tannase of Aspergillus flavus (1968), Agric. Biol. Chem., 32, 1079-1085.
[Iibuchi 1968] Iibuchi, S.; Minoda, Y.; Yamada, K. Studies on tannin acyl hydrolase of microorganisms. Part III. Purification of the enzyme and some proporties of it (1968), Agric. Biol. Chem., 32, 803-809.
[Yamada 1968b] Yamada, H.; Adachi, O.; Watanabe, M.; Ogata, K. Tannase (tannin acyl hydrolase), a typical serine esterase (1968), Agric. Biol. Chem., 32, 257-258.
[Lekha 1994] Lekha, P.K.; Lonsane, B.K. Comparative titres, location and properties of tannin acyl hydrolase produced by Aspergillus niger PKL 104 in solid-state, liquid surface and submerged fermentations (1994), Proc. Biochem., 29, 497-503.
[Niehaus 1997] Niehaus, J.U.; Gross, G.G. A gallotannin degrading esterase from leaves of pedunculate oak (1997), Phytochemistry, 45, 1555-1560.
[Abdel-Naby 1999] Abdel-Naby, M.A.; Sherif, A.A.; El-Tanash, A.B.; Mankarios, A.T. Immobilization of Aspergillus oryzae tannase and properties of the immobilized enzyme (1999), J. Appl. Microbiol., 87, 108-114.
[Beverini 1990] Beverini, M.; Metche, M. Identification, purification and physicochemical properties of tannase of Aspergillus orizae (1990), Sci. Aliments, 10, 807-816.
[Skene 1995] Skene, I.K.; Brooker, J.D. Characterization of tannin acylhydrolase activity in the ruminal bacterium Selenomonas ruminantium (1995), Anaerobe, 1, 321-327.
[Barthomeuf 1994] Barthomeuf, C.; Regerat, F.; Pourrat, H. Production, purification and characterization of a tannase from Aspergillus niger LCF 8 (1994), J. Ferment. Bioeng., 77, 320-323.
[Hatamoto 1996] Hatamoto, O.; Watarai, T.; Kikuchi, M.; Mizusawa, K.; Sekine, H. Cloning and sequencing of the gene encoding tannase and a structural study of the tannase subunit from Aspergillus oryzae (1996), Gene, 175, 215-221.
[Saxena 2004] Saxena, S.; Saxena, R.K. Statistical optimization of tannase production from Penicillium variable using fruits (chebulic myrobalan) of Terminalia chebula (2004), Biotechnol. Appl. Biochem., 39, 99-106.
[Yu 2003] Yu, X.W.; Li, Y.Q.; Wang, C.X.; Wu, D. Immobilization of tannase by microencapsulation and its kinetic characteristics (2003), Biotechnol. Appl. Biochem., 40, 151-155.
[Ayed 2002] Ayed, L.; Hamdi, M. Culture conditions of tannase production of Lactobacillus plantarum (2002), Biotechnol. Lett., 24, 1763-1765.
[Aguilar 2001] Aguilar, C.N.; Gutierrez-Sanchez, G. Review: sources, properties, applications and potential uses of tannin acyl hydrolase (2001), Food Sci. Technol. Int., 7, 373-382.
[Mondal 2000] Mondal, K.C.; Pati, B.R. Studies on the extracellular tannase from newly isolated Bacillus licheniformis KBR 6 (2000), J. Basic Microbiol., 40, 223-232.
[Banerjee 2001] Banerjee, D.; Mondal, K.C.; Pati, B.R. Production and characterization of extracellular and intracellular tannase from newly isolated Aspergillus aculeatus DBF 9 (2001), J. Basic Microbiol., 41, 313-318.
[Bhardwaj 2003] Bhardwaj, R.; Singh, B.; Bhat, T.K. Purification and characterization of tannin acyl hydrolase from Aspergillus niger MTCC 2425 (2003), J. Basic Microbiol., 43, 449-461.
[Mukherjee 2004] Mukherjee, G.; Banerjee, R. Biosynthesis of tannase and gallic acid from tannin rich substrates by Rhizopus oryzae and Aspergillus foetidus (2004), J. Basic Microbiol., 44, 42-48.
[Mondal 2001] Mondal, K.C.; Banerjee, D.; Banerjee, R.; Pati, B.R. Production and characterization of tannase from Bacillus cereus KBR9 (2001), J. Gen. Appl. Microbiol., 47, 263-267.
[Ramirez-Coronel 2003] Ramirez-Coronel, M.A.; Viniegra-Gonzalez, G.; Darvill, A.; Augur, C. A novel tannase from Aspergillus niger with beta-glucosidase activity (2003), Microbiology, 149, 2941-2946.
[Kar 2003] Kar, B.; Banerjee, R.; Bhattacharyya, B.C. Effect of additives on the behavioural properties of tannin acyl hydrolase (2003), Proc. Biochem., 38, 1285-1293.
[Mahendran 2006] Mahendran, B.; Raman, N.; Kim, D.J. Purification and characterization of tannase from Paecilomyces variotii: hydrolysis of tannic acid using immobilized tannase (2006), Appl. Microbiol. Biotechnol., 70, 444-450.
[Sabu 2005] Sabu, A.; Kiran, G.S.; Pandey, A. Purification and characterization of tannin acyl hydrolase from Aspergillus niger ATCC 16620 (2005), Food Technol. Biotechnol., 43, 133-138.
[Vaquero 2004] Vaquero, I.; Marcobal, A.; Munoz, R. Tannase activity by lactic acid bacteria isolated from grape must and wine (2004), Int. J. Food Microbiol., 96, 199-204.
[Rana 2005] Rana, N.K.; Bhat, T.K. Effect of fermentation system on the production and properties of tannase of Aspergillus niger van Tieghem MTCC 2425 (2005), J. Gen. Appl. Microbiol., 51, 203-212.
[Yu 2004] Yu, X.; Li, Y.; Wu, D. Enzymatic synthesis of gallic acid esters using microencapsulated tannase: effect of organic solvents and enzyme specificity (2004), J. Mol. Catal. B, 30, 69-73.
[Batra 2005a] Batra, A.; Saxena, R.K. Potential tannase producers from the genera Aspergillus and Penicillium (2005), Proc. Biochem., 40, 1553-1557.
[Huang 2004] Huang, W.; Ni, J.; Borthwick, A.G.L. Biosynthesis of valonia tannin hydrolase and hydrolysis of valonia tannin to ellagic acid by Aspergillus SHL 6 (2004), Process Biochem., 40, 1245-1249.
[Batra 2005b] Batra, A.; Saxena, R.K. Potential tannase producers from the genera Aspergillus and Penicillium (2005), Process Biochem., 40, 1553-1557.
[Mahapatra 2005] Mahapatra, K.; Nanda, R.K.; Bag, S.S.; Banerjee, R.; Pandey, A.; Szakacs, G. Purification, characterization and some studies on secondary structure of tannase from Aspergillus awamori Nakazawa (2005), Process Biochem., 40, 3251-3254.
[Sabu 2006] Sabu, A.; Augur, C.; Swati, C.; Pandey, A. Tannase production by Lactobacillus sp. ASR-S1 under solid-state fermentation (2006), Process Biochem., 41, 575-580.
[Zhong 2004] Zhong, X.; Peng, L.; Zheng, S.; Sun, Z.; Ren, Y.; Dong, M.; Xu, A. Secretion, purification, and characterization of a recombinant Aspergillus oryzae tannase in Pichia pastoris (2004), Protein Expr. Purif., 36, 165-169.
[Aissam 2005] Aissam, H.; Errachidi, F.; Penninckx, M.J.; Merzouki, M.; Benlemlih, M. Production of tannase by Aspergillus niger HA37 growing on tannic acid and Olive Mill Waste Waters (2005), World J. Microbiol. Biotechnol., 21, 609-614.
[Banerjee 2007a] Banerjee, D.; Mondal, K.C.; Pati, B.R. Tannase production by Aspergillus aculeatus DBF9 through solid-state fermentation (2007), Acta Microbiol. Immunol. Hung., 54, 159-166.
[Kasieczka-Burnecka 2007] Kasieczka-Burnecka, M.; Kuc, K.; Kalinowska, H.; Knap, M.; Turkiewicz, M. Purification and characterization of two cold-adapted extracellular tannin acyl hydrolases from an Antarctic strain Verticillium sp. P9 (2007), Appl. Microbiol. Biotechnol., 77, 77-89.
[Murugan 2007] Murugan, K.; Saravanababu, S.; Arunachalam, M. Screening of tannin acyl hydrolase (E.C.3.1.1.20) producing tannery effluent fungal isolates using simple agar plate and SmF process (2007), Biores. Technol., 98, 946-949.
[Sharma 2007] Sharma, S.; Agarwal, L.; Saxena, R.K. Purification, immobilization and characterization of tannase from Penicillium variable (2007), Biores. Technol., 99, 2544-2551.
[Battestin 2007a] Battestin, V.; Macedo, G.A. Effects of temperature, pH and additives on the activity of tannase produced by Paecilomyces variotii (2007), Electron. J. Biotechnol., 10, 191-199.
[Battestin 2007b] Battestin, V.; Macedo, G.A. Purification and biochemical characterization of tannase from a newly isolated strain of Paecilomyces variotii (2007), Food Biotechnol., 21, 207-216.
[Battestin 2007c] Battestin, V.; Pinto, G.A.; Macedo, G.A. Biochemical characterization of tannases from Paecilomyces variotii and Aspergillus niger (2007), Food Sci. Biotechnol., 16, 243-248.
[Rodriguez 2008] Rodriguez, H.; de Las Rivas, B.; Gomez-Cordoves, C.; Munoz, R. Characterization of tannase activity in cell-free extracts of Lactobacillus plantarum CECT 748(T) (2008), Int. J. Food Microbiol., 121, 92-98.
[Mohapatra 2007] Mohapatra, P.K.; Mondal, K.C.; Pati, B.R. Production of tannase by the immobilized cells of Bacillus licheniformis KBR6 in Ca-alginate beads (2007), J. Appl. Microbiol., 102, 1462-1467.
[Li 2006] Li, M.; Kai, Y.; Qiang, H.; Dongying, J. Biodegradation of gallotannins and ellagitannins (2006), J. Basic Microbiol., 46, 68-84.
[Mukherjee 2007] Mukherjee, G.; Banerjee, R. Some properties of the food processing enzyme tannase produced in a bioreactor by Aspergillus foetidus (2007), J. Food Sci. Technol., 44, 289-292.
[Noguchi 2007] Noguchi, N.; Ohashi, T.; Shiratori, T.; Narui, K.; Hagiwara, T.; Ko, M.; Watanabe, K.; Miyahara, T.; Taira, S.; Moriyasu, F.; Sasatsu, M. Association of tannase-producing Staphylococcus lugdunensis with colon cancer and characterization of a novel tannase gene (2007), J. Gastroenterol., 42, 346-351.
[Banerjee 2007b] Banerjee, D.; Pati, B.R. Optimization of tannase production by Aureobasidium pullulans DBS66 (2007), J. Microbiol. Biotechnol., 17, 1049-1053.
[Lu 2007] Lu, M.; Chen, C. Enzymatic tannase treatment of green tea increases in vitro inhibitory activity against N-nitrosation of dimethylamine (2007), Process Biochem., 42, 1285-1290.
[Mukherjee 2006] Mukherjee, G.; Banerjee, R. Effects of temperature, pH and additives on the activity of tannase produced by a co-culture of Rhizopus oryzae and Aspergillus foetidus (2006), World J. Microbiol. Biotechnol., 22, 207-212.
[Yu 2007] Yu, X.; Li, Y.; Zhou, S.; Zheng, Y. Synthesis of propyl gallate by mycelium-bound tannase from Aspergillus niger in organic solvent (2007), World J. Microbiol. Biotechnol., 23, 1091-1098.
[Ramirez 2008] Ramirez, L.; Arrizon, J.; Sandoval, G.; Cardador, A.; Bello-Mendoza, R.; Lappe, P.; Mateos-Diaz, J.C. A new microplate screening method for the simultaneous activity quantification of feruloyl esterases, tannases, and chlorogenate esterases (2008), Appl. Biochem. Biotechnol., 151, 711-723.
[Sharma 2008] Sharma, S.; Agarwal, L.; Saxena, R.K. Purification, immobilization and characterization of tannase from Penicillium variable (2008), Bioresour. Technol., 99, 2544-2551.
[Murugan 2008] Murugan, S.; Devi, P.U.; Mahesh, P.; Suja, S.; Mani, K.R. Production of tannase by Citrobacter freundii under solid state fermentation and its application in fruit juices debittering (2008), Biosci. Biotechnol. Res. Asia, 5, 301-306.
[Costa 2008] Costa, A.M.; Ribeiro, W.X.; Kato, E.; Monteiro, A.R.; Peralta, R.M. Production of tannase by Aspergillus tamarii in submerged cultures (2008), Braz. Arch. Biol. Technol., 51, 399-404.
[Naidu 2008a] Naidu, R.B.; Saisubramanian, N.; Selvakumar, D.; Janardhanan, S.; Puvanakrishnan, R. Partial purification of tannase from Aspergillus foetidus by aqueous two phase extraction and its characterization (2008), Curr. Trends Biotechnol. Pharm., 2, 201-207.
[Battestin 2008] Battestin, V.; Macedo, G.A.; De Freitas, V.A. Hydrolysis of epigallocatechin gallate using a tannase from Paecilomyces variotii (2008), Food Chem., 108, 228-233.
[Lu 2008] Lu, M.; Chen, C. Enzymatic modification by tannase increases the antioxidant activity of green tea (2008), Food Res. Int., 41, 130-137.
[Yu 2008] Yu, X.; Li, Y. Expression of Aspergillus oryzae tannase in Pichia pastoris and its application in the synthesis of propyl gallate in organic solvent (2008), Food Technol. Biotechnol., 46, 80-85.
[Lu 2009] Lu, M.; Chu, S.; Yan, L.; Chen, C. Effect of tannase treatment on protein-tannin aggregation and sensory attributes of green tea infusion (2009), LWT-Food Sci. Technol., 42, 338-342.
[Iwamoto 2008] Iwamoto, K.; Tsuruta, H.; Nishitaini, Y.; Osawa, R. Identification and cloning of a gene encoding tannase (tannin acylhydrolase) from Lactobacillus plantarum ATCC 14917(T) (2008), Syst. Appl. Microbiol., 31, 269-277.
[Enemuor 2009] Enemuor, S.; Odibo, F. Culture conditions for the production of a tannase of Aspergillus tamarii IMI388810 (B) (2009), Afr. J. Biotechnol., 8, 2554-2557.
[Chhokar 2010a] Chhokar, V.; Sangwan, M.; Beniwal, V.; Nehra, K.; Nehra, K.S. Effect of additives on the activity of tannase from Aspergillus awamori MTCC9299 (2010), Appl. Biochem. Biotechnol., 160, 2256-2264.
[Naidu 2008b] Naidu, R.; Geraldine, J.; Mala, S.; Glittus, P.; Puvanakrishnan, R. Strain improvement strategies for enhanced tannase production from Aspergillus foetidus MTCC 6322 (2008), Biomedicine, 28, 175-180.
[Rodrigues 2008] Rodrigues, T.; Pinto, G.; Goncalves, L. Effects of inoculum concentration, temperature, and carbon sources on tannase production during solid state fermentation of cashew apple bagasse (2008), Biotechnol. Bioprocess Eng., 13, 571-576.
[Noguchi 2010] Noguchi, N.; Goto, K.; Ro, T.; Narui, K.; Ko, M.; Nasu, Y.; Utsumi, K.; Takazawa, K.; Moriyasu, F.; Sasatsu, M. Using the tannase gene to rapidly and simply identify Staphylococcus lugdunensis (2010), Diagn. Microbiol. Infect. Dis., 66, 120-123.
[Curiel 2009] Curiel, J.A.; Rodriguez, H.; Acebron, I.; Mancheno, J.M.; De Las Rivas, B.; Munoz, R. Production and physicochemical properties of recombinant Lactobacillus plantarum tannase (2009), J. Agric. Food Chem., 57, 6224-6230.
[Mahapatra 2009] Mahapatra, S.; Banerjee, D. Extracellular tannase production by endophyitc Hyalopus sp (2009), J. Gen. Appl. Microbiol., 55, 255-259.
[Mata-Gomez 2009] Mata-Gomez, M.; Rodriguez, L.V.; Ramos, E.L.; Renovato, J.; Cruz-Hernandez, M.A.; Rodriguez, R.; Contreras, J.; Aguilar, C.N. A novel tannase from the xerophilic fungus Aspergillus niger GH1 (2009), J. Microbiol. Biotechnol., 19, 987-996.
[Mohapatra 2009] Mohapatra, P.K.; Pati, B.R.; Mondal, K.C. Effect of amino acids on tannase biosynthesis by Bacillus licheniformis KBR6 (2009), J. Microbiol. Immunol. Infect., 42, 172-175.
[Hamdy 2008] Hamdy, H. Purification and characterisation of a newly isolated stable long-life Tannase produced by F. subglutinans (Wollenweber and Reinking) Nelson et al (2008), J. Pharm. Innov., 3, 142-151.
[Boeer 2009] Boeer, E.; Bode, R.; Mock, H.P.; Piontek, M.; Kunze, G. Atan1p-an extracellular tannase from the dimorphic yeast Arxula adeninivorans: molecular cloning of the ATAN1 gene and characterization of the recombinant enzyme (2009), Yeast, 26, 323-337.
[Beena 2011] Beena, P.S.; Basheer, S.M.; Bhat, S.G.; Bahkali, A.H.; Chandrasekaran, M. Propyl gallate synthesis using acidophilic tannase and simultaneous production of tannase and gallic acid by marine Aspergillus awamori BTMFW032 (2011), Appl. Biochem. Biotechnol., 164, 612-628.
[Ramos 2011] Ramos, E.L.; Mata-Gomez, M.A.; Rodriguez-Duran, L.V.; Belmares, R.E.; Rodriguez-Herrera, R.; Aguilar, C.N. Catalytic and thermodynamic properties of a tannase produced by Aspergillus niger GH1 grown on polyurethane foam (2011), Appl. Biochem. Biotechnol., 165, 1141-1151.
[Renovato 2011] Renovato, J.; Gutierrez-Sanchez, G.; Rodriguez-Duran, L.V.; Bergman, C.; Rodriguez, R.; Aguilar, C.N. Differential properties of Aspergillus niger tannase produced under solid-state and submerged fermentations (2011), Appl. Biochem. Biotechnol., 165, 382-395.
[Boeer 2011] Boeer, E.; Breuer, F.S.; Weniger, M.; Denter, S.; Piontek, M.; Kunze, G. Large-scale production of tannase using the yeast Arxula adeninivorans (2011), Appl. Microbiol. Biotechnol., 92, 105-114.
[Chhokar 2010b] Chhokar, V.; Seem, S.; Beniwal, V.; Salar, R.; Nehra, K.; Kumar, A.; Rana, J. Purification and characterization of extracellular tannin acyl hydrolase from Aspergillus heteromorphus MTCC 8818 (2010), Biotechnol. Bioprocess Eng., 15, 793-799.
[Abdel-Nabey 2011] Abdel-Nabey, M.; Sherief, A.; EL-Tanash, A. Tannin biodegradation and some factors affecting tannase production by two Aspergillus sp. (2011), Biotechnology, 10, 149-158.
[Flores-Maltos 2011] Flores-Maltos, A.; Rodriguez-Duran, L.V.; Renovato, J.; Contreras, J.C.; Rodriguez, R.; Aguilar, C.N. Catalytical properties of free and immobilized Aspergillus niger tannase (2011), Enzyme Res., 2011, 768183.
[Fernandez-Lorente 2011] Fernandez-Lorente, G.; Bolivar, J.; Rocha-Martin, J.; Curiel, J.; Munoz, R.; De Las Rivas, B.; Carrascosa, A.; Guisan, J. Synthesis of propyl gallate by transesterification of tannic acid in aqueous media catalysed by immobilised derivatives of tannase from Lactobacillus plantarum (2011), Food Chem., 128, 214-217.
[Curiel 2010] Curiel, J.A.; Betancor, L.; de las Rivas, B.; Munoz, R.; Guisan, J.M.; Fernandez-Lorente, G. Hydrolysis of tannic acid catalyzed by immobilized-stabilized derivatives of tannase from Lactobacillus plantarum (2010), J. Agric. Food Chem., 58, 6403-6409.
[Yao 2011] Yao, J.; Fan, X.J.; Lu, Y.; Liu, Y.H. Isolation and characterization of a novel tannase from a metagenomic library (2011), J. Agric. Food Chem., 59, 3812-3818.
[Raghuwanshi 2011] Raghuwanshi, S.; Dutt, K.; Gupta, P.; Misra, S.; Saxena, R.K. Bacillus sphaericus: the highest bacterial tannase producer with potential for gallic acid synthesis (2011), J. Biosci. Bioeng., 111, 635-640.
[Beena 2010] Beena, P.S.; Soorej, M.B.; Elyas, K.K.; Sarita, G.B.; Chandrasekaran, M. Acidophilic tannase from marine Aspergillus awamori BTMFW032 (2010), J. Microbiol. Biotechnol., 20, 1403-1414.
[Goncalves 2011] Goncalves, H.; Riul, A.; Terenzi, H.; Jorge, J.; Guimaraes, L. Extracellular tannase from Emericella nidulans showing hypertolerance to temperature and organic solvents (2011), J. Mol. Catal. B, 71, 29-35.
[Sharma 2011] Sharma, K.; John, P. Purification and characterization of tannase and tannase gene from Enterobacter sp. (2011), Process Biochem., 46, 240-244.
[Ordonez 2011] Ordonez, R.; Colombo, I.; Alberto, M.; Isla, M. Production of tannase from wood-degrading fungus using as substrate plant residues: purification and characterization (2011), World J. Microbiol. Biotechnol., 27, 2325-2333.
[Wu 2013] Wu, M.; Peng, X.; Wen, H.; Wang, Q.; Chen, Q.; McKinstry, W.J.; Ren, B. Expression, purification, crystallization and preliminary X-ray analysis of tannase from Lactobacillus plantarum (2013), Acta Crystallogr. Sect. F, 69, 456-459.
[Zakipour-Molkabadi 2013] Zakipour-Molkabadi, E.; Hamidi-Esfahani, Z.; Sahari, M.A.; Azizi, M.H. Improvement of strain Penicillium sp. EZ-ZH190 for tannase production by induced mutation (2013), Appl. Biochem. Biotechnol., 171, 1376-1389.
[Jimenez 2014a] Jimenez, N.; Esteban-Torres, M.; Mancheno, J.M.; de Las Rivas, B.; Munoz, R. Tannin degradation by a novel tannase enzyme present in some Lactobacillus plantarum strains (2014), Appl. Environ. Microbiol., 80, 2991-2997.
[Jimenez 2014b] Jimenez, N.; Barcenilla, J.M.; de Felipe, F.L.; de Las Rivas, B.; Munoz, R. Characterization of a bacterial tannase from Streptococcus gallolyticus UCN34 suitable for tannin biodegradation (2014), Appl. Microbiol. Biotechnol., 98, 6329-6337.
[Gayen 2013] Gayen, S.; Ghosh, U. Purification and characterization of tannin acyl hydrolase produced by mixed solid state fermentation of wheat bran and marigold flower by Penicillium notatum NCIM 923 (2013), BioMed Res. Int., 2013, 596380.
[Aguilar-Zarate 2014] Aguilar-Zarate, P.; Cruz-Hernandez, M.A.; Montanez, J.C.; Belmares-Cerda, R.E.; Aguilar, C.N. Enhancement of tannase production by Lactobacillus plantarum CIR1: validation in gas-lift bioreactor (2014), Bioprocess Biosyst. Eng., 37, 2305-2316.
[Jana 2014] Jana, A.; Halder, S.K.; Banerjee, A.; Paul, T.; Pati, B.R.; Mondal, K.C.; Das Mohapatra, P.K. Biosynthesis, structural architecture and biotechnological potential of bacterial tannase: a molecular advancement (2014), Biores. Technol., 157, 327-340.
[Goncalves 2013] Goncalves, H.B.; Jorge, J.A.; Pessela, B.C.; Lorente, G.F.; Guisan, J.M.; Guimaraes, L.H. Characterization of a tannase from Emericella nidulans immobilized on ionic and covalent supports for propyl gallate synthesis (2013), Biotechnol. Lett., 35, 591-598.
[Ueda 2014] Ueda, S.; Nomoto, R.; Yoshida, K.; Osawa, R. Comparison of three tannases cloned from closely related Lactobacillus species: L. plantarum, L. paraplantarum, and L. pentosus (2014), BMC Microbiol., 14, 87.
[Mizuno 2014] Mizuno, T.; Shiono, Y.; Koseki, T. Biochemical characterization of Aspergillus oryzae native tannase and the recombinant enzyme expressed in Pichia pastoris (2014), J. Biosci. Bioeng., 118, 392-395.
[Baik 2014] Baik, J.H.; Suh, H.J.; Cho, S.Y.; Park, Y.; Choi, H.S. Differential activities of fungi-derived tannases on biotransformation and substrate inhibition in green tea extract (2014), J. Biosci. Bioeng., 118, 546-553.
[Yao 2014a] Yao, J.; Chen, Q.; Zhong, G.; Cao, W.; Yu, A.; Liu, Y. Immobilization and characterization of tannase from a metagenomic library and its use for removal of tannins from green tea infusion (2014), J. Microbiol. Biotechnol., 24, 80-86.
[Ren 2013] Ren, B.; Wu, M.; Wang, Q.; Peng, X.; Wen, H.; McKinstry, W.J.; Chen, Q. Crystal structure of tannase from Lactobacillus plantarum (2013), J. Mol. Biol., 425, 2737-2751.
[Yao 2014b] Yao, J.; Guo, G.; Ren, G.; Liu, Y. Production, characterization and applications of tannase (2014), J. Mol. Catal. B, 101, 137-147.
[Zhang 2014] Zhang, S.; Chen, S.; Huang, J.; Lin, J.; Nong, J.; Zhu, H.; Cao, Y. Preparation and properties of high activity tannase with Aspergillus niger T3-5-1 (2014), Mod. Food Sci. Technol., 30, 137-143.
[Ma 2015] Ma, W.L.; Zhao, F.F.; Ye, Q.; Hu, Z.X.; Yan, D.; Hou, J.; Yang, Y. production and partial purification of tannase from Aspergillus ficuum Gim 3.6 (2015), Prep. Biochem. Biotechnol., 45, 754-768.
[Matoba 2013] Matoba, Y.; Tanaka, N.; Noda, M.; Higashikawa, F.; Kumagai, T.; Sugiyama, M. Crystallographic and mutational analyses of tannase from Lactobacillus plantarum (2013), Proteins, 81, 2052-2058.
[Cavalcanti 2018] Cavalcanti, R.M.F.; Jorge, J.A.; Guimaraes, L.H.S. Characterization of Aspergillus fumigatus CAS-21 tannase with potential for propyl gallate synthesis and treatment of tannery effluent from leather industry (2018), 3 Biotech, 8, 270 .
[Roy 2018] Roy, S.; Parvin, R.; Ghosh, S.; Bhattacharya, S.; Maity, S.; Banerjee, D. Occurrence of a novel tannase (tanBLP) in endophytic Streptomyces sp. AL1L from the leaf of Ailanthus excelsa Roxb (2018), 3 Biotech, 8, 33 .
[Kumar 2016] Kumar, M.; Singh, A.; Beniwal, V.; Salar, R.K. Improved production of tannase by Klebsiella pneumoniae using Indian gooseberry leaves under submerged fermentation using Taguchi approach (2016), AMB Express, 6, 46 .
[Chaitanyakumar 2016] Chaitanyakumar, A.; Anbalagan, M. Expression, purification and immobilization of tannase from Staphylococcus lugdunensis MTCC 3614 (2016), AMB Express, 6, 89 .
[Wang 2018] Wang, D.; Liu, Y.; Lv, D.; Hu, X.; Zhong, Q.; Zhao, Y.; Wu, M. Substrates specificity of tannase from Streptomyces sviceus and Lactobacillus plantarum (2018), AMB Express, 8, 147 .
[Koseki 2017] Koseki, T.; Otsuka, M.; Mizuno, T.; Shiono, Y. Mutational analysis of Kex2 recognition sites and a disulfide bond in tannase from Aspergillus oryzae (2017), Biochem. Biophys. Res. Commun., 482, 1165-1169 .
[Wu 2016] Wu, C.; Xu, C.; Ni, H.; Yang, Q.; Cai, H.; Xiao, A. Preparation and characterization of tannase immobilized onto carboxyl-functionalized superparamagnetic ferroferric oxide nanoparticles (2016), Biores. Technol., 205, 67-74 .
[Prendecka 2016] Prendecka, M.; Jaszek, M.; Graz, M.; Gluszak, N.; Malysz, K.; Nowak, A.; Zuchowski, J.; Malecka-Massalska, T. Stimulation of the activity of a novel tannase produced in white-rot fungi Phellinus pini, Fomes fomentarius, and Tyromyces pubescens by medium supplementation (2016), Biotechnol. Appl. Biochem., 63, 652-658 .
[Kumar 2015] Kumar, M.; Rana, S.; Beniwal, V.; Salar, R.K. Optimization of tannase production by a novel Klebsiella pneumoniae KP715242 using central composite design (2015), Biotechnol. Rep., 7, 128-134 .
[Mahmoud 2018] Mahmoud, A.E.; Fathy, S.A.; Rashad, M.M.; Ezz, M.K.; Mohammed, A.T. Purification and characterization of a novel tannase produced by Kluyveromyces marxianus using olive pomace as solid support, and its promising role in gallic acid production (2018), Int. J. Biol. Macromol., 107, 2342-2350 .
[Abdel-Naby 2016] Abdel-Naby, M.A.; El-Tanash, A.B.; Sherief, A.D. Structural characterization, catalytic, kinetic and thermodynamic properties of Aspergillus oryzae tannase (2016), Int. J. Biol. Macromol., 92, 803-811 .
[Sharma 2017] Sharma, D.; Mal, G.; Kannan, A.; Bhar, R.; Sharma, R.; Singh, B. Degradation of euptox A by tannase-producing rumen bacteria from migratory goats (2017), J. Appl. Microbiol., 123, 1194-1202 .
[Koseki 2018] Koseki, T.; Ichikawa, K.; Sasaki, K.; Shiono, Y. Characterization of a novel Aspergillus oryzae tannase expressed in Pichia pastoris (2018), J. Biosci. Bioeng., 126, 553-558 .
[Fuentes-Garibay 2015] Fuentes-Garibay, J.A.; Aguilar, C.N.; Rodriguez-Herrera, R.; Guerrero-Olazaran, M.; Viader-Salvado, J.M. Tannase sequence from a xerophilic Aspergillus niger strain and production of the enzyme in Pichia pastoris (2015), Mol. Biotechnol., 57, 439-447 .
[Andrade 2018] Andrade, P.M.L.; Baptista, L.; Britto, J.S.; Uetenabaro, A.P.T.; Costa, A.M.D. Co-production of tannase and gallic acid by a novel Penicillium rolfsii (CCMB 714) (2018), Prep. Biochem. Biotechnol., 48, 700-706 .
[Liu 2018] Liu, F.; Wang, B.; Ye, Y.; Pan, L. High level expression and characterization of tannase tan7 using Aspergillus niger SH-2 with low-background endogenous secretory proteins as the host (2018), Protein Expr. Purif., 144, 71-75 .
[Kim 2019] Kim, M.; Kim, D.; Gebru, Y.; Kim, G.; Kim, D.; Kim, J.; Han, H.; Kim, M. Partial purification and characterization of a thermostable mushroom tannase induced during solid state fermentation of Toxicodendron vernicifluum stem bark by Fomitella fraxinea (2019), Biocatal. Agricult. Biotechnol., 20, 101177.
[Liang 2020] Liang, W.; Xiong, T.; Wang, X.; Deng, H.; Bai, Y.; Fan, T.P.; Zheng, X.; Cai, Y. A novel feruloyl esterase with high rosmarinic acid hydrolysis activity from Bacillus pumilus W3 (2020), Int. J. Biol. Macromol., 161, 525-530.
[Ristinmaa 2022] Ristinmaa, A.S.; Coleman, T.; Cesar, L.; Langborg Weinmann, A.; Mazurkewich, S.; Braenden, G.; Hasani, M.; Larsbrink, J. Structural diversity and substrate preferences of three tannase enzymes encoded by the anaerobic bacterium Clostridium butyricum (2022), J. Biol. Chem., 298, 101758.